Compound: Medioresinol
KEGG compound C22585
Also called: (+)-Medioresinol

Properties:
Formula: C21H24O7
Exact mass: 388.1522
Mol weight: 388.41

Classification:
Dietary phytochemicals [br08012.html] > Other phytochemicals

Cross-references:
CAS: 40957-99-1
PubChem: 497619944
